Regulon: GlcC regulon
Organism: Azotobacter vinelandii AvOP
Source: RegPrecise 3
Regulator type: Transcription factor
Regulation mode: activator (repressor)
Size: 6 genes in 2 operons
Method: comparative genomics reconstruction; positions are relative to the first gene's start codon
Biological process: Glycolate utilization
Effector: Glycolate
Regulator family: GntR/Others
Regulator locus tag: Avin_43340
Regulog: GlcC - Pseudomonadaceae

Regulated operons:
Operon glcC
  Sites: AGCTGGTCATACCAGTT at -128 (score 5.8); TCATGGTCCTACCAGTT at -30 (score 4.8)
  glcC (Avin_43340): Glycolate utilization operon transcriptional activator GlcC
Operon glcD-glcE-glcF-glcG-glcB
  Sites: AACTGGTAGGACCATGA at -255 (score 4.4); AACTGGTATGACCAGCT at -157 (score 5.3)
  glcD (Avin_43330): Glycolate dehydrogenase (EC 1.1.99.14), subunit GlcD
  glcE (Avin_43320): Glycolate dehydrogenase (EC 1.1.99.14), FAD-binding subunit GlcE
  glcF (Avin_43310): Glycolate dehydrogenase (EC 1.1.99.14), iron-sulfur subunit GlcF
  glcG (Avin_43300): Hypothetical protein GlcG in glycolate utilization operon
  glcB (Avin_43290): Malate synthase G (EC 2.3.3.9)
